Causal activity model. Organism: Mus musculus.

1. activity of Ift80 [PMID 32227389]
   occurs in: intervertebral disc [PMID 32227389]
   is causally upstream of or within cartilage development [PMID 32227389]

2. activity of Ift80 [PMID 32227389]
   occurs in: intervertebral disc [PMID 32227389]
   is causally upstream of or within cartilage homeostasis [PMID 32227389]

3. activity of Ift80 [PMID 32227389]
   occurs in: cartilage [PMID 32227389]
   is causally upstream of or within cilium organization [PMID 32227389]

4. activity of Ift80 [PMID 32227389]
   occurs in: cartilage [PMID 32227389]
   is causally upstream of or within apoptotic process [PMID 32227389]

5. activity of Ift80 [PMID 32227389]
   occurs in: annulus fibrosus [PMID 32227389]
   is causally upstream of or within cell population proliferation [PMID 32227389]

6. activity of Ift80 [PMID 32227389]
   is causally upstream of or within gene expression [PMID 32227389]

7. activity of Ift80 [PMID 32227389]
   is causally upstream of or within smoothened signaling pathway [PMID 32227389]

8. activity of Ift80 [PMID 32227389]
   is causally upstream of or within ossification [PMID 32227389]

Gene products: Ift80

Model: Ift80 mouse PMID:32227389